Pathway: formaldehyde degradation
Organism: Rhodopseudomonas palustris (strain BisB18)

Class: One-carbon metabolism

Sub-pathway: formate from formaldehyde (glutathione route)
Step 1 of 3: Glutathione-dependent formaldehyde-activating enzyme, gene gfa (RPC_0100), UniProt Q21D57, EC 4.4.1.22
  S-(hydroxymethyl)glutathione = glutathione + formaldehyde [RHEA:22488]
  Cofactors: Zn(2+)
  Function: Catalyzes the condensation of formaldehyde and glutathione to S-hydroxymethylglutathione.
  Evidence for the pathway: by sequence model
